Pathway figure: Nod-like Receptors: Critical Intracellular Sensors for Host Protection and Cell Death in Microbial and Parasitic Infections
Paper: Nod-like Receptors: Critical Intracellular Sensors for Host Protection and Cell Death in Microbial and Parasitic Infections. Abdulkareem Olarewaju Babamale, et al. Int J Mol Sci. 2021 Nov;22(21):11398. PMC8584118, F2a
Candidate Homo sapiens genes, from OCR of the figure and alias matching: MYD88, TLR1, TLR2, TLR3, TLR4, TLR5, TLR6, TLR7, TLR8, TLR9, TLR10, IRAK1, TRAF6, IKBKG, CHUK, IKBKB, RELA, SYT1, GORASP1, WNK1, CD40, ARHGEF7, ASCC1, H3P40, NLRP12, EPHB2, MAPK1, MAPK3, MAPK11, MAPK12, MAPK13, MAPK14, MAPK8, MAPK9, MAPK10, FKBP4, GTF2H4, NFKB2, PMPCB, PSIP1, H3P42, TRAF3, MAP3K14, MAP4K4, CUX1, OAS3, PMEL, SART3, TPX2, SND1, ASCC2, RELB, SMR3A, PNRC1, OPRPN, SMR3B, PRR4, IL18, IL13

Caption: NLRP12 negatively regulates innate immune signaling in a pathogen-dependent manner. (A) NLRP12 inhibits IRAK1 and TRAF3/NIK to further inhibit canonical and noncanonical NF-κB signaling and the MAPK/ERK inflammatory signaling pathway in bone marrow-derived macrophages (BMDMs). (B) NLRP12 participates in the recruitment of ASC for the processing of caspase 1 and maturation of IL-1β and IL-18 to positively regulate innate host defense during Yersinia pestis and Plasmodium chabaudi. (C) NLRP12 associates with TRIM25 to reduce polyubiquitination of RIG-I and inhibits the RIG-I-mediated IFN response during VSV infection in bone marrow-derived dendritic cells. RIG-, Retinoic acid-inducible gene I; MAVS, Mitochondrial antiviral-signaling protein; TBK1, TANK-binding kinase 1.
